Pathway figure: New model for a novel role of p38 MAPK in the DNA damage response in cancer cells
Paper: p38 Mitogen-Activated Protein Kinase Promotes Cell Survival in Response to DNA Damage but Is Not Required for the G2 DNA Damage Checkpoint in Human Cancer Cells  . Mark S. Phong, et al. Mol Cell Biol. 2010 Aug;30(15):3816-3826. PMC2916406, FIG. 7
Candidate Homo sapiens genes, from OCR of the figure and alias matching: ATR, ATM, CDK1

Caption: New model for a novel role of p38 MAPK in the DNA damage response in cancer cells. DNA damage elicits the activation of cell cycle checkpoint, DNA repair, and cell survival signaling pathways. In response to DNA damage, the Chk1-mediated G2 DNA damage checkpoint is activated to prevent entry into mitosis with damaged DNA, whereas the p38-mediated cell survival pathway is activated to keep cells alive. Together, these two pathways afford cell the time to repair DNA damage and ultimately to allow recovery from DNA damage.
